Clostridium difficile lethal toxin B
Rattus norvegicus, Comparative Toxicogenomics Database, MeSH C488583

Clostridium difficile lethal toxin B results in decreased activity of protein:
- Cdc42, Rac1, Rhoa (PMID 11158304)

Clostridium difficile lethal toxin B results in decreased phosphorylation of protein:
- Raf1 (PMID 11158304)

Interactions in context:
- Clostridium difficile lethal toxin B inhibits the reaction [EDN1 protein results in increased phosphorylation of MAP2K1 protein] (PMID 11158304)
- Clostridium difficile lethal toxin B inhibits the reaction [EDN1 protein results in increased phosphorylation of MAP2K2 protein] (PMID 11158304)
- Clostridium difficile lethal toxin B inhibits the reaction [EDN1 protein results in increased phosphorylation of MAPK1 protein] (PMID 11158304)
- Clostridium difficile lethal toxin B inhibits the reaction [EDN1 protein results in increased phosphorylation of MAPK3 protein] (PMID 11158304)
- Clostridium difficile lethal toxin B inhibits the reaction [EDN1 protein results in increased phosphorylation of RAF1 protein] (PMID 11158304)
